MNXR178556: glucosyltransferase

Reaction: 3-glc, 28-glc medicagenic acid = CPD2GG-5240
Not balanced or not checked.
Compounds:
- 3-glc, 28-glc medicagenic acid (MNXM484197; seedM:cpd28846)
- CPD2GG-5240 (MNXM507084; seedM:cpd28841)
EC numbers: 2.4.-.-

The same reaction in each source database:
- ModelSEED rxn28836 (glucosyltransferase; RXN2GG-5887.c): CPD2GG-5240 = 3-glc, 28-glc medicagenic acid
